Kinetic measurements of one enzymatic reaction
Methanosarcina barkeri: Ni-sirohydrochlorin a,c-diamide synthase (EC 6.3.5.12), cbiA (Q46FL0). Source: Elucidation of the biosynthesis of the methane catalyst coenzyme F430 (PMID 28225763).
  - forward direction; cofactor Mg2+; rate law Michaelis-Menten; recombinant; 20 °C; Km(ATP) 2.8e-05 M, concentration(Nickel-sirohydrochlorin) 2.5e-05 M, concentration(unknown compound) 2.5e-06 M, concentration(ATP) 5e-05 to 0.0015 M, concentration(L-Glutamine) 0.001 M, kcat 0.01718 s^-1, concentration(Mg2+) 0.005 M
  - forward direction; cofactor Mg2+; rate law Michaelis-Menten; recombinant; 20 °C; concentration(Nickel-sirohydrochlorin) 2.5e-05 M, Km(L-Glutamine) 4.6e-05 M, concentration(ATP) 0.0005 M, concentration(unknown compound) 2.5e-06 M, concentration(Mg2+) 0.005 M, Vmax 0.013 s^-1, concentration(L-Glutamine) 5e-05 to 0.01 M

Reaction: ATP + H2O + L-Glutamine + Nickel-sirohydrochlorin <-> ADP + Phosphate + H+ + L-Glutamate + Nickel-sirohydrochlorin a,c-diamide (SABIO-RK)